# Lipid A 4'-phosphatase (gene LPXF, UniProt A0Q4N6, HMDBP14057)

Organism: Francisella tularensis subsp. novicida U112
EC: 3.1.-.-
Specific function: Removes the 4'-phosphate moiety from lipid IV(A) (a tetraacylated precursor of lipid A) and from pentaacylated lipid A, but not from hexaacylated lipid A (as is found in E.coli). Does not dephosphorylate phosphatidic acid, phosphatidylglycerophosphate, or the 1-phosphate group of lipid A and lipid A precursors. Its expression in E.coli confers resistance to the cationic antimicrobial peptide (CAMP) polymyxin B (PubMed:16467300). Plays a critical role in the ability of the bacteria to avoid the host's innate immune system, especially the bactericidal action of CAMPs, although whether it is CAMP-sensitivity or increased sensitivity to the immune system is not clear (PubMed:17360489).
Domains: PAP2 (PF01569)

## Associated metabolites
Polymyxin

## Pathways
LPS lipid A biosynthesis

## Gene Ontology
Biological process: pathogenesis; lipid A biosynthetic process; lipopolysaccharide biosynthetic process; response to antibiotic
Cellular component: integral to membrane; plasma membrane
Molecular function: hydrolase activity

## References
PMID 17550600, PMID 16467300, PMID 17263332, PMID 17360489